MNXR129379: bleomycin hydrolase

Reaction: L-histidine + 2-naphthylamine = L-Histidyl-beta-naphthylamide + H2O
Mass and charge balanced.
Compounds:
- L-histidine (MNXM1107769; chebi:57595), C6H9N3O2, charge 0, SMILES [NH3+][C@@H](CC1=CNC=N1)C(=O)[O-]
- 2-naphthylamine (MNXM9865; chebi:27878), C10H9N, charge 0, SMILES NC1=CC=C2C=CC=CC2=C1
- L-Histidyl-beta-naphthylamide (MNXM168129; sabiorkM:24865), C16H16N4O, charge 0, SMILES NC(CC1=CN=CN1)C(O)=NC1=CC2=CC=CC=C2C=C1
- H2O (WATER; mnx:WATER), H2O, charge 0, SMILES [H]O[H]
EC numbers: 3.4.22.40 (bleomycin hydrolase)

The same reaction in each source database:
- SABIO-RK 10035: H2O + L-Histidyl-beta-naphthylamide = L-Histidine + 2-Naphthylamine
